Purine metabolism: steps and enzymes across species

Class: Purine metabolism. Curated in 30 organisms.

Members:
- Nucleoside diphosphate kinase (EC 2.7.4.6), 21 proteins: dZDP + ATP = dZTP + ADP; a 2'-deoxyribonucleoside 5'-diphosphate + ATP = a 2'-deoxyribonucleoside 5'-triphosphate + ADP; a ribonucleoside 5'-diphosphate + ATP = a ribonucleoside 5'-triphosphate + ADP
- Guanylate kinase (EC 2.7.4.8), 10 proteins: GMP + ATP = GDP + ADP; dZMP + ATP = dZDP + ADP
- N6-succino-2-amino-2'-deoxyadenylate synthase (EC 6.3.4.25), 4 proteins: dGMP + L-aspartate + ATP = (2S)-2-amino-2'-deoxyadenylo-succinate + ADP + phosphate + 2 H(+)
- dATP/dGTP diphosphohydrolase (EC 3.6.1.9), 3 proteins: dGTP + H2O = dGMP + diphosphate + H(+); dATP + H2O = dAMP + diphosphate + H(+)
- Adenylosuccinate lyase (EC 4.3.2.2), 2 proteins: N(6)-(1,2-dicarboxyethyl)-AMP = fumarate + AMP; (2S)-2-[5-amino-1-(5-phospho-beta-D-ribosyl)imidazole-4-carboxamido]succinate = 5-amino-1-(5-phospho-beta-D-ribosyl)imidazole-4-carboxamide + fumarate; (2S)-2-amino-2'-deoxyadenylo-succinate = dZMP + fumarate
- Thymidine kinase a (EC 2.7.1.21), 1 protein: thymidine + ATP = dTMP + ADP + H(+)
- Thymidine kinase b (EC 2.7.1.21), 1 protein: thymidine + ATP = dTMP + ADP + H(+)
- 8-oxoguanine deaminase (EC 3.5.4.32), 1 protein: 8-oxoguanine + H2O + H(+) = urate + NH4(+)
- Ureidoglycine carbamoyltransferase (EC 2.1.3.16), 1 protein: (S)-2-ureidoglycine + carbamoyl phosphate = allantoate + phosphate + H(+)
- Xanthine dehydrogenase (EC 1.17.1.4), 1 protein: hypoxanthine + NAD(+) + H2O = xanthine + NADH + H(+); xanthine + NAD(+) + H2O = urate + NADH + H(+)
